FHOD3 mutation
KEGG variant 80206v1, Homo sapiens
Type: Loss of function
Gene: FHOD3  formin homology 2 domain containing 3

Variations
* mutations; OmimVar: 609691

Networks
* Cytoskeleton in muscle cells (nt06539)

Diseases
* Hypertrophic cardiomyopathy (H00292)

References
* Kan-O M et al. Mammalian formin Fhod3 plays an essential role in cardiogenesis by organizing myofibrillogenesis. Biol Open 1:889-96 (2012) PMID:23213483
